UMP biosynthesis via de novo pathway in Acinetobacter baumannii (strain ATCC 17978 / DSM 105126 / CIP 53.77 / LMG 1025 / NCDC KC755 / 5377)

Class: Pyrimidine metabolism

Sub-pathway: (S)-dihydroorotate from bicarbonate
Step 2 of 3: Aspartate carbamoyltransferase catalytic subunit, gene pyrB (A1S_1190), UniProt A3M3X6, EC 2.1.3.2
  carbamoyl phosphate + L-aspartate = N-carbamoyl-L-aspartate + phosphate + H(+) [RHEA:20013]
  Evidence for the pathway: by sequence model
Step 3 of 3: Dihydroorotase, gene pyrC (A1S_1066), UniProt A3M3K3, EC 3.5.2.3
  (S)-dihydroorotate + H2O = N-carbamoyl-L-aspartate + H(+) [RHEA:24296]
  Cofactors: Zn(2+)
  Evidence for the pathway: by sequence model

Sub-pathway: orotate from (S)-dihydroorotate (quinone route)
Step 1 of 1: Dihydroorotate dehydrogenase (quinone), gene pyrD (A1S_2253), UniProt A3M6Y2, EC 1.3.5.2
  (S)-dihydroorotate + a quinone = orotate + a quinol [RHEA:30187]
  Cofactors: FMN
  Location: Cell membrane; Peripheral membrane protein
  Function: Catalyzes the conversion of dihydroorotate to orotate with quinone as electron acceptor.
  Evidence for the pathway: by sequence model

Sub-pathway: UMP from orotate
Step 1 of 2: Orotate phosphoribosyltransferase, gene pyrE (A1S_3340), UniProt A3M9Y5, EC 2.4.2.10
  orotidine 5'-phosphate + diphosphate = orotate + 5-phospho-alpha-D-ribose 1-diphosphate [RHEA:10380]
  Cofactors: Mg(2+)
  Function: Catalyzes the transfer of a ribosyl phosphate group from 5-phosphoribose 1-diphosphate to orotate, leading to the formation of orotidine monophosphate (OMP).
  Evidence for the pathway: by sequence model
Step 2 of 2: Orotidine 5'-phosphate decarboxylase, gene pyrF (A1S_1575), UniProt A3M508, EC 4.1.1.23
  orotidine 5'-phosphate + H(+) = UMP + CO2 [RHEA:11596]
  Function: Catalyzes the decarboxylation of orotidine 5'-monophosphate (OMP) to uridine 5'-monophosphate (UMP).
  Evidence for the pathway: by sequence model
